EC 3.5.2.3: dihydroorotase

Other names: carbamoylaspartic dehydrase; DHOase
Class: Hydrolases (EC 3.-.-.-) > Acting on carbon-nitrogen bonds, other than peptide bonds (EC 3.5.-.-) > In cyclic amides (EC 3.5.2.-)
Reaction catalysed:
- (S)-dihydroorotate + H2O = N-carbamoyl-L-aspartate + H(+)
Rhea reactions: (S)-dihydroorotate + H2O = N-carbamoyl-L-aspartate + H(+) (RHEA:24296)
Cofactors recorded on its proteins: Zn(2+) (343), Mg(2+) (8), Mn(2+) (7), Co(2+) (1), Ni(2+) (1)
Pathways recorded on its proteins:
- Pyrimidine metabolism; UMP biosynthesis via de novo pathway; (S)-dihydroorotate from bicarbonate (358)

Swiss-Prot proteins (344 in 344 organisms):
- Acaryochloris marina (strain MBIC 11017): pyrC (B0CF78)
- Acetivibrio thermocellus (strain ATCC 27405 / DSM 1237 / JCM 9322 / NBRC 103400 / NCIMB 10682 / NRRL B-4536 / VPI 7372) (Clostridium thermocellum): pyrC (A3DE07)
- Acidovorax sp. (strain JS42): pyrC (A1WC79)
- Acinetobacter baumannii (strain AB0057): pyrC (B7I9G6)
- Acinetobacter baumannii (strain AB307-0294): pyrC (B7GX48)
- Acinetobacter baumannii (strain ACICU): pyrC (B2HWF6)
- Acinetobacter baumannii (strain ATCC 17978 / DSM 105126 / CIP 53.77 / LMG 1025 / NCDC KC755 / 5377): pyrC (A3M3K3)
- Acinetobacter baumannii (strain AYE): pyrC (B0VAC1)
- Acinetobacter baumannii (strain SDF): pyrC (B0VKW9)
- Acinetobacter baylyi (strain ATCC 33305 / BD413 / ADP1): pyrC (Q6FD29)
- Aeropyrum pernix (strain ATCC 700893 / DSM 11879 / JCM 9820 / NBRC 100138 / K1): pyrC (Q9YFI5)
- Agrobacterium fabrum (strain C58 / ATCC 33970) (Agrobacterium tumefaciens (strain C58)): pyrC (Q8UI99)
- Alcanivorax borkumensis (strain ATCC 700651 / DSM 11573 / NCIMB 13689 / SK2): pyrC (Q0VNK6)
- Aliivibrio fischeri (strain ATCC 700601 / ES114) (Vibrio fischeri): pyrC (Q5E0G4)
- Aliivibrio fischeri (strain MJ11) (Vibrio fischeri): pyrC (B5ETI9)
- Aliivibrio salmonicida (strain LFI1238) (Vibrio salmonicida (strain LFI1238)): pyrC (B6ER91)
- Alkalilimnicola ehrlichii (strain ATCC BAA-1101 / DSM 17681 / MLHE-1): pyrC (Q0AB36)
- Anaeromyxobacter dehalogenans (strain 2CP-C): pyrC (Q2IIB0)
- Anaeromyxobacter dehalogenans (strain ATCC BAA-258 / DSM 21875 / 2CP-1): pyrC (B8JAE8)
- Anaeromyxobacter sp. (strain K): pyrC (B4UDQ2)
- Anaplasma phagocytophilum (strain HZ): pyrC (Q2GL89)
- Anoxybacillus flavithermus (strain DSM 21510 / WK1): pyrC (B7GFA5)
- Aquifex aeolicus (strain VF5): pyrC (O66990)
- Arabidopsis thaliana (Mouse-ear cress): PYR4 (O04904)
- Archaeoglobus fulgidus (strain ATCC 49558 / DSM 4304 / JCM 9628 / NBRC 100126 / VC-16): pyrC (O28034)
- Aromatoleum aromaticum (strain DSM 19018 / LMG 30748 / EbN1) (Azoarcus sp. (strain EbN1)): pyrC (Q5P6Y5)
- Azoarcus olearius: pyrC (A1K3T5)
- Azotobacter vinelandii (strain DJ / ATCC BAA-1303): pyrC (C1DQV1)
- Bacillus anthracis: pyrC (Q81WF0)
- Bacillus anthracis (strain A0248): pyrC (C3P658)
- Bacillus anthracis (strain CDC 684 / NRRL 3495): pyrC (C3L738)
- Bacillus caldolyticus: pyrC (P46538)
- Bacillus cereus (strain 03BB102): pyrC (C1EPQ2)
- Bacillus cereus (strain AH187): pyrC (B7HLM2)
- Bacillus cereus (strain AH820): pyrC (B7JJX5)
- Bacillus cereus (strain ATCC 10987 / NRS 248): pyrC (Q732I1)
- Bacillus cereus (strain ATCC 14579 / DSM 31 / CCUG 7414 / JCM 2152 / NBRC 15305 / NCIMB 9373 / NCTC 2599 / NRRL B-3711): pyrC (Q819S1)
- Bacillus cereus (strain B4264): pyrC (B7H6M4)
- Bacillus cereus (strain G9842): pyrC (B7IUP8)
- Bacillus cereus (strain Q1): pyrC (B9IVW5)
- Bacillus cereus (strain ZK / E33L): pyrC (Q636D8)
- Bacillus cytotoxicus (strain DSM 22905 / CIP 110041 / 391-98 / NVH 391-98): pyrC (A7GRL3)
- Bacillus licheniformis (strain ATCC 14580 / DSM 13 / JCM 2505 / CCUG 7422 / NBRC 12200 / NCIMB 9375 / NCTC 10341 / NRRL NRS-1264 / Gibson 46): pyrC (Q65JU9)
- Bacillus mycoides (strain KBAB4) (Bacillus weihenstephanensis): pyrC (A9VTC8)
- Bacillus pumilus (strain SAFR-032): pyrC (A8FD15)
- Bacillus subtilis (strain 168): pyrC (P25995)
- Bacillus thuringiensis (strain Al Hakam): pyrC (A0RHR0)
- Bacillus thuringiensis subsp. konkukian (strain 97-27): pyrC (Q6HES6)
- Brevibacillus brevis (strain 47 / JCM 6285 / NBRC 100599): pyrC (C0ZG41)
- Buchnera aphidicola subsp. Acyrthosiphon pisum (strain 5A): pyrC (B8D9C1)
- Buchnera aphidicola subsp. Acyrthosiphon pisum (strain APS) (Acyrthosiphon pisum symbiotic bacterium): pyrC (P57416)
- Buchnera aphidicola subsp. Acyrthosiphon pisum (strain Tuc7): pyrC (B8D7M3)
- Buchnera aphidicola subsp. Schizaphis graminum (strain Sg): pyrC (Q8K9L2)
- Caenorhabditis elegans: pyr-1 (Q18990)
- Caldanaerobacter subterraneus subsp. tengcongensis (strain DSM 15242 / JCM 11007 / NBRC 100824 / MB4) (Thermoanaerobacter tengcongensis): pyrC (Q8R9R6)
- Caldicellulosiruptor bescii (strain ATCC BAA-1888 / DSM 6725 / KCTC 15123 / Z-1320) (Anaerocellum thermophilum): pyrC (B9MS22)
- Caldicellulosiruptor saccharolyticus (strain ATCC 43494 / DSM 8903 / Tp8T 6331): pyrC (A4XKT2)
- Carboxydothermus hydrogenoformans (strain ATCC BAA-161 / DSM 6008 / Z-2901): pyrC (Q3AC01)
- Cereibacter sphaeroides (strain ATCC 17025 / ATH 2.4.3) (Rhodobacter sphaeroides): pyrC (A4WPB7)
- Chelativorans sp. (strain BNC1): pyrC (Q11IA4)
- Chlorobaculum tepidum (strain ATCC 49652 / DSM 12025 / NBRC 103806 / TLS) (Chlorobium tepidum): pyrC (Q8KDK5)
- Citrifermentans bemidjiense (strain ATCC BAA-1014 / DSM 16622 / JCM 12645 / Bem) (Geobacter bemidjiensis): pyrC (B5EB50)
- Citrobacter koseri (strain ATCC BAA-895 / CDC 4225-83 / SGSC4696): pyrC (A8AI14)
- Clostridioides difficile (strain 630) (Peptoclostridium difficile): pyrC (Q18C47)
- Clostridium acetobutylicum (strain ATCC 824 / DSM 792 / JCM 1419 / IAM 19013 / LMG 5710 / NBRC 13948 / NRRL B-527 / VKM B-1787 / 2291 / W): pyrC (Q97LN7)
- Clostridium botulinum (strain Alaska E43 / Type E3): pyrC (B2UW91)
- Clostridium botulinum (strain Eklund 17B / Type B): pyrC (B2TNG1)
- Corynebacterium glutamicum (strain ATCC 13032 / DSM 20300 / JCM 1318 / BCRC 11384 / CCUG 27702 / LMG 3730 / NBRC 12168 / NCIMB 10025 / NRRL B-2784 / 534): pyrC (Q8NQ39)
- Coxiella burnetii (strain RSA 331 / Henzerling II): pyrC (A9NA67)
- Cronobacter sakazakii (strain ATCC BAA-894) (Enterobacter sakazakii): pyrC (A7MG30)
- Cupriavidus metallidurans (strain ATCC 43123 / DSM 2839 / NBRC 102507 / CH34) (Ralstonia metallidurans): pyrC (Q1LRD4)
- Cupriavidus necator (strain ATCC 17699 / DSM 428 / KCTC 22496 / NCIMB 10442 / H16 / Stanier 337) (Ralstonia eutropha): pyrC (Q0KEE2)
- Cupriavidus pinatubonensis (strain JMP 134 / LMG 1197) (Cupriavidus necator (strain JMP 134)): pyrC (Q475T7)
- Cupriavidus taiwanensis (strain DSM 17343 / BCRC 17206 / CCUG 44338 / CIP 107171 / LMG 19424 / R1) (Ralstonia taiwanensis (strain LMG 19424)): pyrC (B2AH54)
- Deinococcus radiodurans (strain ATCC 13939 / DSM 20539 / JCM 16871 / CCUG 27074 / LMG 4051 / NBRC 15346 / NCIMB 9279 / VKM B-1422 / R1): pyrC (Q9RVC3)
- Delftia acidovorans (strain DSM 14801 / SPH-1): pyrC (A9BSM4)
- Desulforamulus reducens (strain ATCC BAA-1160 / DSM 100696 / MI-1) (Desulfotomaculum reducens): pyrC (A4J556)
- Desulforapulum autotrophicum (strain ATCC 43914 / DSM 3382 / VKM B-1955 / HRM2) (Desulfobacterium autotrophicum): pyrC (C0QJ54)
- Desulfotalea psychrophila (strain LSv54 / DSM 12343): pyrC (Q6AS41)
- Dictyostelium discoideum (Social amoeba): pyr1-3 (P20054)
- Drosophila melanogaster (Fruit fly): r (P05990)
- Ectopseudomonas mendocina (strain ymp) (Pseudomonas mendocina): pyrC (A4XS41)
- Edwardsiella ictaluri (strain 93-146): pyrC (C5BA73)
- Ehrlichia canis (strain Jake): pyrC (Q3YRI2)
- Ehrlichia chaffeensis (strain ATCC CRL-10679 / Arkansas): pyrC (Q2GH90)
- Elusimicrobium minutum (strain Pei191): pyrC (B2KCN5)
- Endomicrobium trichonymphae: pyrC (B1GYY7)
- Enterobacter sp. (strain 638): pyrC (A4W975)
- Enterococcus faecalis (strain ATCC 700802 / V583): pyrC (Q834E0)
- Erwinia tasmaniensis (strain DSM 17950 / CFBP 7177 / CIP 109463 / NCPPB 4357 / Et1/99): pyrC (B2VDJ8)
- Erythrobacter litoralis (strain HTCC2594): pyrC (Q2NCC9)
- Escherichia coli (strain 55989 / EAEC): pyrC (B7LFZ6)
- Escherichia coli (strain ATCC 8739 / DSM 1576 / NBRC 3972 / NCIMB 8545 / WDCM 00012 / Crooks): pyrC (B1IV40)
- Escherichia coli (strain K12 / DH10B): pyrC (B1X9H5)
- Escherichia coli (strain K12 / MC4100 / BW2952): pyrC (C4ZS02)
- Escherichia coli (strain K12): pyrC (P05020)
- Escherichia coli (strain SE11): pyrC (B6I9D9)
- Escherichia coli (strain SMS-3-5 / SECEC): pyrC (B1LIU8)
- Escherichia coli (strain UTI89 / UPEC): pyrC (Q1RD95)
- Escherichia coli O127:H6 (strain E2348/69 / EPEC): pyrC (B7UP76)
- Escherichia coli O139:H28 (strain E24377A / ETEC): pyrC (A7ZKG7)
- Escherichia coli O157:H7: pyrC (Q8X8N8)
- Escherichia coli O157:H7 (strain EC4115 / EHEC): pyrC (B5YVT2)
- Escherichia coli O17:K52:H18 (strain UMN026 / ExPEC): pyrC (B7NAT7)
- Escherichia coli O1:K1 / APEC: pyrC (A1A9V7)
- Escherichia coli O45:K1 (strain S88 / ExPEC): pyrC (B7MIK3)
- Escherichia coli O6:H1 (strain CFT073 / ATCC 700928 / UPEC): pyrC (Q8FIR2)
- Escherichia coli O6:K15:H31 (strain 536 / UPEC): pyrC (Q0TJ12)
- Escherichia coli O7:K1 (strain IAI39 / ExPEC): pyrC (B7NL72)
- Escherichia coli O8 (strain IAI1): pyrC (B7M937)
- Escherichia coli O81 (strain ED1a): pyrC (B7MTJ3)
- Escherichia coli O9:H4 (strain HS): pyrC (A7ZZ20)
- Escherichia fergusonii (strain ATCC 35469 / DSM 13698 / CCUG 18766 / IAM 14443 / JCM 21226 / LMG 7866 / NBRC 102419 / NCTC 12128 / CDC 0568-73): pyrC (B7LT74)
- Fusobacterium nucleatum subsp. nucleatum (strain ATCC 25586 / DSM 15643 / BCRC 10681 / CIP 101130 / JCM 8532 / KCTC 2640 / LMG 13131 / VPI 4355): pyrC (Q8RG88)
- Geobacillus kaustophilus (strain HTA426): pyrC (Q5L0U5)
- Geobacillus sp. (strain WCH70): pyrC (C5D8P8)
- Geobacillus thermodenitrificans (strain NG80-2): pyrC (A4IM31)
- Geobacter metallireducens (strain ATCC 53774 / DSM 7210 / GS-15): pyrC (Q39US3)
- Geobacter sp. (strain M21): pyrC (C6DZ51)
- Geobacter sulfurreducens (strain ATCC 51573 / DSM 12127 / PCA): pyrC (Q74DP4)
- Geotalea daltonii (strain DSM 22248 / JCM 15807 / FRC-32) (Geobacter daltonii): pyrC (B9M4S4)
- Geotalea uraniireducens (strain Rf4) (Geobacter uraniireducens): pyrC (A5GF42)
- Gillisella ampelina (strain ATCC BAA-846 / DSM 112012 / S4) (Agrobacterium vitis): pyrC (B9JQV9)
- Hahella chejuensis (strain KCTC 2396): pyrC (Q2SCE3)
- Halalkalibacterium halodurans (strain ATCC BAA-125 / DSM 18197 / FERM 7344 / JCM 9153 / C-125) (Bacillus halodurans): pyrC (Q9K9V7)
- Halobacterium salinarum (strain ATCC 700922 / JCM 11081 / NRC-1) (Halobacterium halobium): pyrC (Q9HMH9)
- Halorhodospira halophila (strain DSM 244 / SL1) (Ectothiorhodospira halophila (strain DSM 244 / SL1)): pyrC (A1WV00)
- Helicobacter acinonychis (strain Sheeba): pyrC (Q17W17)
- Helicobacter hepaticus (strain ATCC 51449 / 3B1): pyrC (Q7VIJ1)
- Helicobacter pylori (strain ATCC 700392 / 26695) (Campylobacter pylori): pyrC (P56465)
- Helicobacter pylori (strain DSM 105292 / G27): pyrC (B5Z6V2)
- Helicobacter pylori (strain HPAG1): pyrC (Q1CTU5)
- Helicobacter pylori (strain J99 / ATCC 700824) (Campylobacter pylori J99): pyrC (Q9ZLQ0)
- Helicobacter pylori (strain P12): pyrC (B6JLG3)
- Helicobacter pylori (strain Shi470): pyrC (B2UTP7)
- Homo sapiens (Human): CAD (P27708)
- Idiomarina loihiensis (strain ATCC BAA-735 / DSM 15497 / L2-TR): pyrC (Q5QWC6)
- Jannaschia sp. (strain CCS1): pyrC (Q28RK3)
- Klebsiella pneumoniae subsp. pneumoniae (strain ATCC 700721 / MGH 78578): pyrC (A6T7D6)
- Klebsiella variicola (strain 342) (Klebsiella pneumoniae): pyrC (B5XXJ5)
- Lactiplantibacillus plantarum (strain ATCC BAA-793 / NCIMB 8826 / WCFS1) (Lactobacillus plantarum): pyrC (P77884)
- Lactobacillus acidophilus (strain ATCC 700396 / NCK56 / N2 / NCFM): pyrC (Q5FJB8)
- Lactobacillus delbrueckii subsp. bulgaricus (strain ATCC 11842 / DSM 20081 / BCRC 10696 / JCM 1002 / NBRC 13953 / NCIMB 11778 / NCTC 12712 / WDCM 00102 / Lb 14): pyrC (Q1G867)
- Lactobacillus delbrueckii subsp. bulgaricus (strain ATCC BAA-365 / Lb-18): pyrC (Q047M6)
- Lactobacillus gasseri (strain ATCC 33323 / DSM 20243 / BCRC 14619 / CIP 102991 / JCM 1131 / KCTC 3163 / NCIMB 11718 / NCTC 13722 / AM63): pyrC (Q043B0)
- Lactobacillus helveticus (strain DPC 4571): pyrC (A8YVZ5)
- Lactobacillus johnsonii (strain CNCM I-12250 / La1 / NCC 533): pyrC (Q74J32)
- Lactobacillus leichmannii: pyrC (P48795)
- Lactococcus lactis subsp. lactis (strain IL1403) (Streptococcus lactis): pyrC (Q9CGM7)
- Laribacter hongkongensis (strain HLHK9): pyrC (C1D672)
- Latilactobacillus sakei subsp. sakei (strain 23K) (Lactobacillus sakei subsp. sakei): pyrC (Q38X26)
- Leifsonia xyli subsp. xyli (strain CTCB07): pyrC (Q6AF87)
- Leptothrix cholodnii (strain ATCC 51168 / LMG 8142 / SP-6) (Leptothrix discophora (strain SP-6)): pyrC (B1XWS5)
- Ligilactobacillus salivarius (strain UCC118) (Lactobacillus salivarius): pyrC (Q1WVB1)
- Limosilactobacillus fermentum (strain NBRC 3956 / LMG 18251) (Lactobacillus fermentum): pyrC (B2GD08)
- Listeria innocua serovar 6a (strain ATCC BAA-680 / CLIP 11262): pyrC (Q92AH1)
- Listeria monocytogenes serotype 4a (strain HCC23): pyrC (B8DDR5)
- Listeria monocytogenes serotype 4b (strain CLIP80459): pyrC (C1KWD6)
- Listeria monocytogenes serotype 4b (strain F2365): pyrC (Q71YH9)
- Listeria monocytogenes serovar 1/2a (strain ATCC BAA-679 / EGD-e): pyrC (Q8Y663)
- Listeria welshimeri serovar 6b (strain ATCC 35897 / DSM 20650 / CCUG 15529 / CIP 8149 / NCTC 11857 / SLCC 5334 / V8): pyrC (A0AJU2)
- Lysinibacillus sphaericus (strain C3-41): pyrC (B1HQB9)
- Macrococcoides caseolyticum (strain JCSC5402) (Macrococcus caseolyticus): pyrC (B9EB67)
- Marinobacter nauticus (strain ATCC 700491 / DSM 11845 / VT8) (Marinobacter aquaeolei): pyrC (A1U3L1)
- Marinomonas sp. (strain MWYL1): pyrC (A6VXW9)
- Mesocricetus auratus (Golden hamster): CAD (P08955)
- Methanocaldococcus jannaschii (strain ATCC 43067 / DSM 2661 / JAL-1 / JCM 10045 / NBRC 100440) (Methanococcus jannaschii): pyrC (Q58885)
- Methanopyrus kandleri (strain AV19 / DSM 6324 / JCM 9639 / NBRC 100938): pyrC (Q8TXX9)
- Methanosarcina acetivorans (strain ATCC 35395 / DSM 2834 / JCM 12185 / C2A): pyrC (Q8TSA6)
- Methanosarcina mazei (strain ATCC BAA-159 / DSM 3647 / Goe1 / Go1 / JCM 11833 / OCM 88) (Methanosarcina frisia): pyrC (Q8PVF4)
- Methanosphaera stadtmanae (strain ATCC 43021 / DSM 3091 / JCM 11832 / MCB-3): pyrC (Q2NHZ6)
- Methanothermobacter thermautotrophicus (strain ATCC 29096 / DSM 1053 / JCM 10044 / NBRC 100330 / Delta H) (Methanobacterium thermoautotrophicum): pyrC (O27199)
- Methylobacillus flagellatus (strain ATCC 51484 / DSM 6875 / VKM B-1610 / KT): pyrC (Q1GYZ0)
- Microcystis aeruginosa (strain NIES-843 / IAM M-2473): pyrC (B0JQJ1)
- Mus musculus (Mouse): Cad (B2RQC6)
- Mycobacterium bovis (strain ATCC BAA-935 / AF2122/97): pyrC (Q7U057)
- Mycobacterium leprae (strain TN): pyrC (Q9CCR4)
- Mycobacterium tuberculosis (strain ATCC 25618 / H37Rv): pyrC (P9WHL3)
- Mycobacterium tuberculosis (strain CDC 1551 / Oshkosh): pyrC (P9WHL2)
- Mycosarcoma maydis (Corn smut fungus) (Ustilago maydis): PYR3 (P31301)
- Neisseria gonorrhoeae (strain ATCC 700825 / FA 1090): pyrC (Q5F9Y1)
- Neisseria gonorrhoeae (strain NCCP11945): pyrC (B4RJT2)
- Neisseria meningitidis serogroup A / serotype 4A (strain DSM 15465 / Z2491): pyrC (Q9JVD6)
- Neisseria meningitidis serogroup B (strain ATCC BAA-335 / MC58): pyrC (Q9K0D1)
- Neisseria meningitidis serogroup C (strain 053442): pyrC (A9M2W6)
- Neisseria meningitidis serogroup C / serotype 2a (strain ATCC 700532 / DSM 15464 / FAM18): pyrC (A1KSU5)
- Nitrosococcus oceani (strain ATCC 19707 / BCRC 17464 / JCM 30415 / NCIMB 11848 / C-107): pyrC (Q3J872)
- Nitrosomonas europaea (strain ATCC 19718 / CIP 103999 / KCTC 2705 / NBRC 14298): pyrC (Q82WF3)
- Nitrosomonas eutropha (strain DSM 101675 / C91 / Nm57): pyrC (Q0AFI1)
- Novosphingobium aromaticivorans (strain ATCC 700278 / DSM 12444 / CCUG 56034 / CIP 105152 / NBRC 16084 / F199): pyrC (Q2G9U3)
- Oryza sativa subsp. japonica (Rice): PYRC (Q0JJD1)
- Parasynechococcus marenigrum (strain WH8102): pyrC (Q7U618)
- Pectobacterium atrosepticum (strain SCRI 1043 / ATCC BAA-672) (Erwinia carotovora subsp. atroseptica): pyrC (Q6D698)
- Pectobacterium carotovorum subsp. carotovorum (strain PC1): pyrC (C6DKU3)
- Pediococcus pentosaceus (strain ATCC 25745 / CCUG 21536 / LMG 10740 / 183-1w): pyrC (Q03HB2)
- Pelobacter propionicus (strain DSM 2379 / NBRC 103807 / OttBd1): pyrC (A1AS12)
- Pelotomaculum thermopropionicum (strain DSM 13744 / JCM 10971 / SI): pyrC (A5D1A4)
- Photobacterium profundum (strain SS9): pyrC (Q6LPI7)
- Photorhabdus laumondii subsp. laumondii (strain DSM 15139 / CIP 105565 / TT01) (Photorhabdus luminescens subsp. laumondii): pyrC (Q7N5W0)
- Picosynechococcus sp. (strain ATCC 27264 / PCC 7002 / PR-6) (Agmenellum quadruplicatum): pyrC (B1XI96)
- Pseudoalteromonas atlantica (strain T6c / ATCC BAA-1087): pyrC (Q15YC5)
- Pseudomonas aeruginosa (strain ATCC 15692 / DSM 22644 / CIP 104116 / JCM 14847 / LMG 12228 / 1C / PRS 101 / PAO1): pyrC (P72170)
- Pseudomonas aeruginosa (strain LESB58): pyrC (B7UVV3)
- Pseudomonas aeruginosa (strain UCBPP-PA14): pyrC (Q02QZ8)
- Pseudomonas entomophila (strain DSM 28517 / CCUG 61470 / CECT 7985 / L48): pyrC (Q1IE05)
- Pseudomonas fluorescens (strain ATCC BAA-477 / NRRL B-23932 / Pf-5): pyrC (Q4K747)
- Pseudomonas fluorescens (strain Pf0-1): pyrC (Q3K7J8)
- Pseudomonas fluorescens (strain SBW25): pyrC (C3KBZ0)
- Pseudomonas paraeruginosa (strain DSM 24068 / PA7) (Pseudomonas aeruginosa (strain PA7)): pyrC (A6V1R9)
- Pseudomonas putida (strain ATCC 47054 / DSM 6125 / CFBP 8728 / NCIMB 11950 / KT2440): pyrC (Q88NW7)
- Pseudomonas putida (strain ATCC 700007 / DSM 6899 / JCM 31910 / BCRC 17059 / LMG 24140 / F1): pyrC (A5VZH8)
- Pseudomonas putida (strain GB-1): pyrC (B0KUE9)
- Pseudomonas putida (strain W619): pyrC (B1J4I2)
- Pseudomonas savastanoi pv. phaseolicola (strain 1448A / Race 6) (Pseudomonas syringae pv. phaseolicola (strain 1448A / Race 6)): pyrC (Q48F12)
- Pseudomonas syringae pv. syringae (strain B728a): pyrC (Q4ZPJ8)
- Pseudomonas syringae pv. tomato (strain ATCC BAA-871 / DC3000): pyrC (Q87XM1)
- Psychromonas ingrahamii (strain DSM 17664 / CCUG 51855 / 37): pyrC (A1SX20)
- Pyrobaculum aerophilum (strain ATCC 51768 / DSM 7523 / JCM 9630 / CIP 104966 / NBRC 100827 / IM2): pyrC (Q8ZZC7)
- Pyrococcus abyssi (strain GE5 / Orsay): pyrC (Q9UXV6)
- Pyrococcus furiosus (strain ATCC 43587 / DSM 3638 / JCM 8422 / Vc1): pyrC (Q8U4A0)
- Pyrococcus horikoshii (strain ATCC 700860 / DSM 12428 / JCM 9974 / NBRC 100139 / OT-3): pyrC (O57740)
- Ralstonia nicotianae (strain ATCC BAA-1114 / GMI1000) (Ralstonia solanacearum): pyrC (Q8Y249)
- Ralstonia pickettii (strain 12J): pyrC (B2UFJ8)
- Rhizobium etli (strain ATCC 51251 / DSM 11541 / JCM 21823 / NBRC 15573 / CFN 42): pyrC (Q2KCZ6)
- Rhizobium etli (strain CIAT 652): pyrC (B3Q0A1)
- Rhizobium johnstonii (strain DSM 114642 / LMG 32736 / 3841) (Rhizobium leguminosarum bv. viciae): pyrC (Q1MM16)
- Rhizobium leguminosarum bv. trifolii (strain WSM2304): pyrC (B5ZNS1)
- Rhizobium meliloti (strain 1021) (Ensifer meliloti) (Sinorhizobium meliloti): pyrC (Q92SC7)
- Rhizobium rhizogenes (strain K84 / ATCC BAA-868) (Agrobacterium radiobacter): pyrC (B9J8H5)
- Rhodopirellula baltica (strain DSM 10527 / NCIMB 13988 / SH1): pyrC (Q7UNR2)
- Roseobacter denitrificans (strain ATCC 33942 / OCh 114) (Erythrobacter sp. (strain OCh 114)) (Roseobacter denitrificans): pyrC (Q163V6)
- Rubrobacter xylanophilus (strain DSM 9941 / JCM 11954 / NBRC 16129 / PRD-1): pyrC (Q1AVY7)
- Ruegeria pomeroyi (strain ATCC 700808 / DSM 15171 / DSS-3) (Silicibacter pomeroyi): pyrC (Q5LQ43)
- Ruegeria sp. (strain TM1040) (Silicibacter sp.): pyrC (Q1GFQ7)
- Ruminiclostridium cellulolyticum (strain ATCC 35319 / DSM 5812 / JCM 6584 / H10) (Clostridium cellulolyticum): pyrC (B8I770)
- Saccharolobus solfataricus (strain ATCC 35092 / DSM 1617 / JCM 11322 / P2) (Sulfolobus solfataricus): pyrC (Q9UX05)
- Saccharomyces cerevisiae (strain ATCC 204508 / S288c) (Baker's yeast): URA4 (P20051)
- Salmonella agona (strain SL483): pyrC (B5F944)
- Salmonella arizonae (strain ATCC BAA-731 / CDC346-86 / RSK2980): pyrC (A9MH00)
- Salmonella choleraesuis (strain SC-B67): pyrC (Q57QJ4)
- Salmonella dublin (strain CT_02021853): pyrC (B5FL01)
- Salmonella enteritidis PT4 (strain P125109): pyrC (B5QY02)
- Salmonella gallinarum (strain 287/91 / NCTC 13346): pyrC (B5RBD7)
- Salmonella heidelberg (strain SL476): pyrC (B4TET5)
- Salmonella newport (strain SL254): pyrC (B4T2Z5)
- Salmonella paratyphi A (strain AKU_12601): pyrC (B5BBC6)
- Salmonella paratyphi A (strain ATCC 9150 / SARB42): pyrC (Q5PGW5)
- Salmonella paratyphi B (strain ATCC BAA-1250 / SPB7): pyrC (A9N5P9)
- Salmonella paratyphi C (strain RKS4594): pyrC (C0Q845)
- Salmonella schwarzengrund (strain CVM19633): pyrC (B4TSS5)
- Salmonella typhi: pyrC (Q8Z7L2)
- Salmonella typhimurium (strain LT2 / SGSC1412 / ATCC 700720): pyrC (P06204)
- Schizosaccharomyces pombe (strain 972 / ATCC 24843) (Fission yeast): ura2 (Q9UTI0)
- Serratia marcescens: pyrC (Q9S3S1)
- Serratia proteamaculans (strain 568): pyrC (A8GD09)
- Shewanella amazonensis (strain ATCC BAA-1098 / SB2B): pyrC (A1S9L6)
- Shewanella baltica (strain OS155 / ATCC BAA-1091): pyrC (A3D7V9)
- Shewanella baltica (strain OS185): pyrC (A6WK08)
- Shewanella baltica (strain OS195): pyrC (A9L3F5)
- Shewanella baltica (strain OS223): pyrC (B8E4P5)
- Shewanella denitrificans (strain OS217 / ATCC BAA-1090 / DSM 15013): pyrC (Q12NL3)
- Shewanella frigidimarina (strain NCIMB 400): pyrC (Q087W5)
- Shewanella halifaxensis (strain HAW-EB4): pyrC (B0TRS6)
- Shewanella loihica (strain ATCC BAA-1088 / PV-4): pyrC (A3QAV2)
- Shewanella oneidensis (strain ATCC 700550 / JCM 31522 / CIP 106686 / LMG 19005 / NCIMB 14063 / MR-1): pyrC (Q8EB40)
- Shewanella pealeana (strain ATCC 700345 / ANG-SQ1): pyrC (A8H7J4)
- Shewanella piezotolerans (strain WP3 / JCM 13877): pyrC (B8CT15)
- Shewanella putrefaciens (strain CN-32 / ATCC BAA-453): pyrC (A4Y9S5)
- Shewanella sediminis (strain HAW-EB3): pyrC (A8FZC6)
- Shewanella sp. (strain ANA-3): pyrC (A0L0B8)
- Shewanella sp. (strain MR-4): pyrC (Q0HLX7)
- Shewanella sp. (strain MR-7): pyrC (Q0HRV9)
- Shewanella sp. (strain W3-18-1): pyrC (A1RGK8)
- Shewanella woodyi (strain ATCC 51908 / MS32): pyrC (B1KEK5)
- Shigella boydii serotype 18 (strain CDC 3083-94 / BS512): pyrC (B2TTK9)
- Shigella boydii serotype 4 (strain Sb227): pyrC (Q31ZB7)
- Shigella dysenteriae serotype 1 (strain Sd197): pyrC (Q32ES3)
- Shigella flexneri: pyrC (Q83RT8)
- Shigella flexneri serotype 5b (strain 8401): pyrC (Q0T5X0)
- Shigella sonnei (strain Ss046): pyrC (Q3Z354)
- Shouchella clausii (strain KSM-K16) (Alkalihalobacillus clausii): pyrC (Q5WFJ0)
- Sinorhizobium fredii (strain NBRC 101917 / NGR234): pyrC (C3MF80)
- Sinorhizobium medicae (strain WSM419) (Ensifer medicae): pyrC (A6U5N6)
- Solibacter usitatus (strain Ellin6076): pyrC (Q01V55)
- Sphingopyxis alaskensis (strain DSM 13593 / LMG 18877 / RB2256) (Sphingomonas alaskensis): pyrC (Q1GT81)
- Squalus acanthias (Spiny dogfish): CAD (Q91437)
- Staphylococcus aureus (strain COL): pyrC (Q5HGN1)
- Staphylococcus aureus (strain MRSA252): pyrC (Q6GHN4)
- Staphylococcus aureus (strain MSSA476): pyrC (Q6GA12)
- Staphylococcus aureus (strain MW2): pyrC (P65907)
- Staphylococcus aureus (strain Mu50 / ATCC 700699): pyrC (P65905)
- Staphylococcus aureus (strain N315): pyrC (P65906)
- Staphylococcus epidermidis (strain ATCC 12228 / FDA PCI 1200): pyrC (Q8CPJ6)
- Staphylococcus epidermidis (strain ATCC 35984 / DSM 28319 / BCRC 17069 / CCUG 31568 / BM 3577 / RP62A): pyrC (Q5HPZ0)
- Streptococcus pneumoniae (strain ATCC BAA-255 / R6): pyrC (Q8DPQ5)
- Streptococcus pneumoniae serotype 4 (strain ATCC BAA-334 / TIGR4): pyrC (Q97QN4)
- Streptococcus pyogenes serotype M1: pyrC (Q9A071)
- Streptococcus pyogenes serotype M18 (strain MGAS8232): pyrC (Q7CNB0)
- Streptococcus pyogenes serotype M3 (strain ATCC BAA-595 / MGAS315): pyrC (P0DD64)
- Streptococcus pyogenes serotype M3 (strain SSI-1): pyrC (P0DD65)
- Streptococcus pyogenes serotype M6 (strain ATCC BAA-946 / MGAS10394): pyrC (Q5XCK2)
- Streptococcus thermophilus (strain ATCC BAA-250 / LMG 18311): pyrC (Q5M4C1)
- Streptococcus thermophilus (strain CNRZ 1066): pyrC (Q5LZQ6)
- Streptomyces coelicolor (strain ATCC BAA-471 / A3(2) / M145): pyrC (Q9KXR3)
- Stutzerimonas stutzeri (strain A1501) (Pseudomonas stutzeri): pyrC (A4VIU5)
- Sulfolobus acidocaldarius (strain ATCC 33909 / DSM 639 / JCM 8929 / NBRC 15157 / NCIMB 11770): pyrC (O08357)
- Sulfurihydrogenibium sp. (strain YO3AOP1): pyrC (B2V5I6)
- Sulfurisphaera tokodaii (strain DSM 16993 / JCM 10545 / NBRC 100140 / 7) (Sulfolobus tokodaii): pyrC (Q970X5)
- Synechococcus sp. (strain CC9605): pyrC (Q3AKY8)
- Synechococcus sp. (strain CC9902): pyrC (Q3AYG9)
- Synechococcus sp. (strain RCC307): pyrC (A5GR03)
- Synechocystis sp. (strain ATCC 27184 / PCC 6803 / Kazusa): pyrC (P74438)
- Syntrophobacter fumaroxidans (strain DSM 10017 / MPOB): pyrC (A0LK22)
- Syntrophotalea carbinolica (strain DSM 2380 / NBRC 103641 / GraBd1) (Pelobacter carbinolicus): pyrC (Q3A449)
- Syntrophus aciditrophicus (strain SB): pyrC (Q2LVI3)
- Teredinibacter turnerae (strain ATCC 39867 / T7901): pyrC (C5BNK6)
- Thermoanaerobacter pseudethanolicus (strain ATCC 33223 / 39E) (Clostridium thermohydrosulfuricum): pyrC (B0KA35)
- Thermoanaerobacter sp. (strain X514): pyrC (B0K2E8)
- Thermococcus kodakarensis (strain ATCC BAA-918 / JCM 12380 / KOD1) (Pyrococcus kodakaraensis (strain KOD1)): pyrC (Q5JJ91)
- Thermoplasma acidophilum (strain ATCC 25905 / DSM 1728 / JCM 9062 / NBRC 15155 / AMRC-C165): pyrC (Q9HIM0)
- Thermoplasma volcanium (strain ATCC 51530 / DSM 4299 / JCM 9571 / NBRC 15438 / GSS1): pyrC (Q97C35)
- Thermotoga maritima (strain ATCC 43589 / DSM 3109 / JCM 10099 / NBRC 100826 / MSB8): pyrC (Q9WYH0)
- Thermus aquaticus: pyrC (P96081)
- Thermus thermophilus (strain ATCC 27634 / DSM 579 / HB8): pyrC (Q5SK67)
- Trichlorobacter lovleyi (strain ATCC BAA-1151 / DSM 17278 / SZ) (Geobacter lovleyi): pyrC (B3E3I1)
- Variovorax paradoxus (strain S110): pyrC (C5CMK6)
- Vibrio atlanticus (strain LGP32) (Vibrio splendidus (strain Mel32)): pyrC (B7VQP0)
- Vibrio campbellii (strain ATCC BAA-1116): pyrC (A7N655)
- Vibrio cholerae serotype O1 (strain ATCC 39315 / El Tor Inaba N16961): pyrC (Q9KL24)
- Vibrio parahaemolyticus serotype O3:K6 (strain RIMD 2210633): pyrC (Q87J46)
- Vibrio vulnificus (strain CMCP6): pyrC (Q8D3T9)
- Vibrio vulnificus (strain YJ016): pyrC (Q7MFB3)
- Wolbachia sp. subsp. Brugia malayi (strain TRS): pyrC (Q5GSJ0)
- Wolbachia sp. subsp. Drosophila simulans (strain wRi): pyrC (C0R5K8)
- Yersinia enterocolitica serotype O:8 / biotype 1B (strain NCTC 13174 / 8081): pyrC (A1JN45)
- Yersinia pestis: pyrC (Q8ZFU4)
- Yersinia pestis (strain Pestoides F): pyrC (A4TLT2)
- Yersinia pestis bv. Antiqua (strain Angola): pyrC (A9R7Y6)
- Yersinia pestis bv. Antiqua (strain Antiqua): pyrC (Q1C6L6)
- Yersinia pestis bv. Antiqua (strain Nepal516): pyrC (Q1CI09)
- Yersinia pseudotuberculosis serotype I (strain IP32953): pyrC (Q669K2)
- Yersinia pseudotuberculosis serotype IB (strain PB1/+): pyrC (B2K767)
- Yersinia pseudotuberculosis serotype O:1b (strain IP 31758): pyrC (A7FH16)
- Yersinia pseudotuberculosis serotype O:3 (strain YPIII): pyrC (B1JHH4)
